MNXR119208: reaction in the MetaNetX namespace

Reaction: 4-(2-iminoethyl)phenol = 4-[(Z)-2-aminoethenyl]phenol + H(+)
Mass and charge balanced.
Compounds:
- 4-(2-iminoethyl)phenol (MNXM147810; metacycM:CPD-16179), C8H10NO, charge 1, SMILES [NH2+]=CCC1=CC=C(O)C=C1
- 4-[(Z)-2-aminoethenyl]phenol (MNXM147820; metacycM:CPD-16178), C8H9NO, charge 0, SMILES N/C=C\C1=CC=C(O)C=C1
- H(+) (MNXM1; mnx:PROTON), H, charge 1, SMILES [H+]

The same reaction in each source database:
- MetaCyc RXN-15196: H+ + 4-[(Z)-2-aminoethenyl]phenol => 4-(2-iminoethyl)phenol
- ModelSEED rxn47506: H+ + 4-[(Z)-2-aminoethenyl]phenol = 4-(2-iminoethyl)phenol
